SDF2 (Homo sapiens): relations recorded in Comparative Toxicogenomics Database
Pathway Commons computed the links between genes from records about chemicals. Many just mean that two genes share a chemical or a treatment in the cited papers.

SDF2 has its expression controlled by INS [PMID 28628672].
SDF2 is affected by 3-isobutyl-1-methyl-7H-xanthine [PMID 28628672]; Lactic Acid [PMID 30851411]; Resveratrol [PMID 23557933]; bisphenol A [PMID 28628672, 31601247, 34186270]; cadmium atom [PMID 35301059]; cisplatin [PMID 27594783]; copper(II) chloride [PMID 17211630]; dexamethasone [PMID 28628672]; dicrotophos [PMID 28302478]; fulvestrant [PMID 31601247]; indometacin [PMID 28628672]; paracetamol [PMID 22230336]; silicon dioxide [PMID 25351596]; vorinostat [PMID 22083351].